3-deoxy-D-manno-octulosonate biosynthesis in Shewanella baltica (strain OS195)

Class: Carbohydrate biosynthesis

Sub-pathway: 3-deoxy-D-manno-octulosonate from D-ribulose 5-phosphate
Step 2 of 3: 2-dehydro-3-deoxyphosphooctonate aldolase, gene kdsA (Sbal195_3731), UniProt A9L2C8, EC 2.5.1.55
  D-arabinose 5-phosphate + phosphoenolpyruvate + H2O = 3-deoxy-alpha-D-manno-2-octulosonate-8-phosphate + phosphate [RHEA:14053]
  Location: Cytoplasm
  Evidence for the pathway: by sequence model
